MNXR166334: trimethylamine-N-oxide reductase

Reaction: 2 Fe(II)-[cytochrome c] (MNXM1090057) + trimethylamine N-oxide (MNXM736072) = 2 Fe(III)-[cytochrome c] (MNXM1090881) + trimethylamine (MNXM1094294) + H2O (WATER)
Not balanced or not checked.
Compounds:
- Fe(II)-[cytochrome c] (MNXM1090057; rheaG:10350)
- trimethylamine N-oxide (MNXM736072; chebi:15724), C3H9NO, charge 0, SMILES C[N+](C)(C)[O-]
- Fe(III)-[cytochrome c] (MNXM1090881; rheaG:14399)
- trimethylamine (MNXM1094294; chebi:58389), C3H10N, charge 1, SMILES C[NH+](C)C
- H2O (WATER; mnx:WATER), H2O, charge 0, SMILES [H]O[H]
EC numbers: 1.7.2.3 (trimethylamine-N-oxide reductase)

The same reaction in each source database:
- Rhea 24236: trimethylamine + 2 Fe(III)-[cytochrome c] + H2O = trimethylamine N-oxide + 2 Fe(II)-[cytochrome c] + 3 H(+)
